MIR25: innate immunity interactions
Curated in InnateDB. Organism: Homo sapiens.

EGR1 interacts with MIR25 (physical association; MIR25 dna). chromatin immunoprecipitation assay, lymphocyte, chronic myeloid leukemia cell line, PMID 20811575